MET22, Met22p (Saccharomyces cerevisiae S288c)

Lipid-related gene in the LIPID MAPS Proteome Database (LMP007008). Gene ID 854090. UniProt P32179.

Synonyms: HAL2
Alternate names: Met22p
EC Number: 3.1.3.7
Catalytic Activity: Adenosine 3',5'-bisphosphate + H(2)O = adenosine 5'-phosphate + phosphate.
Cofactor: Name=Mg(2+); Xref=ChEBI:CHEBI:18420;
Function: Converts adenosine 3'-phosphate 5'-phosphosulfate (PAPS) to adenosine 5'-phosphosulfate (APS) and 3'(2')-phosphoadenosine 5'- phosphate (PAP) to AMP. Regulates the flux of sulfur in the sulfur-activation pathway by converting PAPS to APS. Involved in salt tolerance. Confers resistance to lithium.
Induction: By salt stress.
Similarity: Belongs to the inositol monophosphatase family. {ECO:0000305}.
Subcellular Location: Cytoplasm {ECO:0000269 PubMed:14562095}. Nucleus {ECO:0000269 PubMed:14562095}.
KEGG pathways: Metabolic pathways; Sulfur metabolism
GO function: 3'(2'),5'-bisphosphate nucleotidase activity (IDA); metal ion binding (IEA)
GO process: dephosphorylation (IDA); hyperosmotic salinity response (IMP); methionine biosynthetic process (IMP); phosphatidylinositol phosphorylation (IEA); sulfate assimilation (IMP)
GO component: cytoplasm (IEA); nucleus (IEA)
Domains: 3(2),5 -bisphosphate nucleotidase HAL2; Inositol monophosphatase, conserved site; Inositol monophosphatase, metal-binding site; Inositol_monophosphatase